MAP2 (microtubule-associated protein 2)
Signalling relations curated in SPIKE. Organism: Homo sapiens.

Upstream: ATM regulates (effect not stated) MAP2 by phosphorylation [Matsuoka 2007, PMID 17525332]
Upstream: MARK1 inhibits (-) MAP2 by phosphorylation [Illenberger 1996, PMID 8631898] [Ebneth 1999, PMID 10542369]
Downstream: MAP2 activates (+) MT assembly by physical interaction [Maccioni 1995, PMID 7480164]
Interacts with: FYN [PMID 15536091]; GRB2 [PMID 15536091]; Microtubules [PMID 7480164]; MYO7A (IP) [PMID 11171103]